Ppp2r1a (MGI:MGI:1926334)
GO-CAM causal activity model. Organism: Mus musculus.

Annotated activities:
- Ppp2r1a acts causally upstream of or within positive regulation of extrinsic apoptotic signaling pathway in absence of ligand [mutant phenotype: PMID 12944463]
- Ppp2r1a acts causally upstream of or within meiotic spindle elongation [mutant phenotype: PMID 24899574]
- Ppp2r1a acts causally upstream of or within meiotic sister chromatid cohesion, centromeric [mutant phenotype: PMID 24899574]
- Ppp2r1a acts causally upstream of or within mitotic sister chromatid separation [mutant phenotype: PMID 24899574]
- Ppp2r1a acts causally upstream of or within regulation of meiotic cell cycle process involved in oocyte maturation [mutant phenotype: PMID 24899574]
- Ppp2r1a acts causally upstream of or within female meiotic nuclear division [mutant phenotype: PMID 24899574]
- Ppp2r1a acts causally upstream of or within peptidyl-serine dephosphorylation (input Bad) [direct assay: PMID 12944463]
- Ppp2r1a has protein binding; input Nr1i3 [physical interaction: PMID 12885400]
- Ppp2r1a has protein binding; input Bcl2; occurs in brain [physical interaction: PMID 16717086]
- Ppp2r1a has protein binding; input Rabl2; occurs in testis [physical interaction: PMID 23055941]
- Ppp2r1a has protein binding; input Ppp2r3d [physical interaction: PMID 18715506]
- Ppp2r1a has protein binding [physical interaction: PMID 18715506]
- Ppp2r1a has protein binding; input Nr3c1 [physical interaction: PMID 12885400]
- Ppp2r1a has protein binding; input Ppp2r3c [physical interaction: PMID 18715506]
- Ppp2r1a has protein binding; input Bad [physical interaction: PMID 12944463]
- Ppp2r1a has protein serine/threonine phosphatase activity; input Bad [direct assay: PMID 12944463]
Other statements:
- Ppp2r1a (located in cytosol) [direct assay: PMID 12885400]
- Ppp2r1a (part of protein phosphatase type 2A complex (part of brain)) [direct assay: PMID 16717086]